Activation and interaction of both canonical Wnt signaling and non-canonical Wnt/TGFB
Phytochemical Compounds as Promising Therapeutics for Intestinal Fibrosis in Inflammatory Bowel Disease: A Critical Review. Aya A. Touny, et al. Nutrients. 2024 Nov;16(21). PMC11547603, F3

Activation and interaction of both canonical Wnt signaling and non-canonical Wnt/TGF-β. Abbreviations: LPR5/6—low density lipoprotein receptor-related proteins 5/6, FZD—seven-pass transmembrane receptor frizzled, CK1—casein kinase 1, APC—adenomatosis polyposis coli, GSK3β—glycogen synthase kinase 3β, DKK1—Dickkopf WNT signaling pathway inhibitor1, β-Cat—β-catenin, TCF/LEF—T cell factor/lymphoid enhancer factor, N-Cad—neural cadherin, E-Cad—Epithelial cadherin (↑—increased; ↓—decreased)

Candidate Homo sapiens genes, from OCR of the figure and alias matching: APC, CAT, SMAD2
